CYP4F3 (Homo sapiens): relations recorded in HumanCyc
The pairs below are inferred automatically from reactions and complexes. Any citations are for those, not for the pair itself.

CYP4F3 catalyses a step that follows the step catalysed by FAAH [PMID 9122178, 9822713, 18577768]; FAAH2 [PMID 17015445, 18577768].